Organism: Gloeothece citriformis (strain PCC 7424) (Cyanothece sp. (strain PCC 7424))

Member: Elongation factor P, gene efp (PCC7424_5084), UniProt B7KGU8
  Location: Cytoplasm
  Function: Involved in peptide bond synthesis. Stimulates efficient translation and peptide-bond synthesis on native or reconstituted 70S ribosomes in vitro. Probably functions indirectly by altering the affinity of the ribosome for aminoacyl-tRNA, thus increasing their reactivity as acceptors for peptidyl transferase.
  Evidence for the pathway: by sequence model

Pathway: polypeptide chain elongation (protein biosynthesis) in Gloeothece citriformis (strain PCC 7424) (Cyanothece sp. (strain PCC 7424)).
